Curated chemical-gene interactions, Comparative Toxicogenomics Database
Organism: Mus musculus

The compound results in decreased phosphorylation of protein:
- Mapk1, Mapk3 (PMID 12871586)

Interactions in context:
- BDNF gene mutant form results in increased susceptibility to the compound (PMID 16945347)
- the compound inhibits the reaction [Dronabinol results in increased expression of BDNF mRNA] (PMID 12657697)
- the compound inhibits the reaction [Cocaine results in increased phosphorylation of CREB1 protein] (PMID 16339038)
- the compound inhibits the reaction [Chenodeoxycholic Acid results in increased expression of EGR1 mRNA] (PMID 19931294)
- the compound inhibits the reaction [Chenodeoxycholic Acid results in increased expression of EGR1 protein] (PMID 19931294)
- the compound inhibits the reaction [Deoxycholic Acid results in increased expression of EGR1 mRNA] (PMID 19931294)
- the compound inhibits the reaction [Deoxycholic Acid results in increased expression of EGR1 protein] (PMID 19931294)
- the compound inhibits the reaction [Dronabinol results in increased expression of EGR1 mRNA] (PMID 11553284, 12657697)
- the compound inhibits the reaction [Dronabinol results in increased expression of EGR1 protein] (PMID 11553284)
- the compound inhibits the reaction [Dronabinol results in increased phosphorylation of and results in increased activity of ELK1 protein] (PMID 11553284)
- the compound inhibits the reaction [Haloperidol results in increased phosphorylation of ELK1 protein] (PMID 12871586)
- the compound inhibits the reaction [Cocaine results in increased activity of FOS protein] (PMID 16263220)
- the compound inhibits the reaction [Cocaine results in increased expression of FOS mRNA] (PMID 18479823)
- the compound inhibits the reaction [Cocaine results in increased expression of FOS protein] (PMID 18479823)
- the compound inhibits the reaction [[Cocaine results in increased phosphorylation of and results in increased activity of MAPK1 protein] which results in increased expression of FOS protein] (PMID 15056714)
- the compound inhibits the reaction [[Cocaine results in increased phosphorylation of and results in increased activity of MAPK3 protein] which results in increased expression of FOS protein] (PMID 15056714)
- the compound inhibits the reaction [Dronabinol results in increased expression of FOS protein] (PMID 11553284, 12657697)
- the compound inhibits the reaction [Cocaine results in increased expression of FOSB protein alternative form] (PMID 16263220)
- the compound inhibits the reaction [[Cocaine results in increased phosphorylation of and results in increased activity of MAPK1 protein] which results in increased expression of FOSB protein] (PMID 15056714)
- the compound inhibits the reaction [[Cocaine results in increased phosphorylation of and results in increased activity of MAPK3 protein] which results in increased expression of FOSB protein] (PMID 15056714)
- the compound inhibits the reaction [[Cocaine results in increased phosphorylation of and results in increased activity of MAPK1 protein] which results in increased expression of FOSL2 protein] (PMID 15056714)
- the compound inhibits the reaction [[Cocaine results in increased phosphorylation of and results in increased activity of MAPK3 protein] which results in increased expression of FOSL2 protein] (PMID 15056714)
- the compound inhibits the reaction [Melatonin inhibits the reaction [KL mutant form results in decreased expression of GCLC mRNA]] (PMID 25550330)
- the compound inhibits the reaction [Melatonin inhibits the reaction [KL mutant form results in decreased expression of GCLM mRNA]] (PMID 25550330)
- the compound inhibits the reaction [Cocaine results in increased phosphorylation of GRIA1 protein] (PMID 16473939)
- the compound inhibits the reaction [Cocaine results in increased expression of JUNB protein] (PMID 16263220)
- the compound inhibits the reaction [Melatonin inhibits the reaction [KL mutant form affects the localization of and results in decreased activity of NFE2L2 protein]] (PMID 25550330)
- the compound inhibits the reaction [Melatonin inhibits the reaction [KL mutant form results in decreased phosphorylation of MAPK1 protein]] (PMID 25550330)
- the compound inhibits the reaction [Melatonin inhibits the reaction [KL mutant form results in decreased phosphorylation of MAPK3 protein]] (PMID 25550330)
- the compound inhibits the reaction [[benserazide, levodopa drug combination co-treated with Oxidopamine] results in increased phosphorylation of MAPK1 protein] (PMID 17596448)
- the compound inhibits the reaction [Chenodeoxycholic Acid results in increased phosphorylation of MAPK1 protein] (PMID 19931294)
- the compound inhibits the reaction [Cocaine results in increased phosphorylation of and results in increased activity of MAPK1 protein] (PMID 16473939)
- the compound inhibits the reaction [Deoxycholic Acid results in increased phosphorylation of MAPK1 protein] (PMID 19931294)
- the compound inhibits the reaction [Dronabinol results in increased phosphorylation of and results in increased activity of MAPK1 protein] (PMID 12657697)
- the compound inhibits the reaction [Haloperidol results in increased phosphorylation of MAPK1 protein] (PMID 12871586)
- the compound inhibits the reaction [Pilocarpine results in increased phosphorylation of MAPK1 protein] (PMID 19402951)
- the compound inhibits the reaction [[benserazide, levodopa drug combination co-treated with Oxidopamine] results in increased phosphorylation of MAPK3 protein] (PMID 17596448)
- the compound inhibits the reaction [Chenodeoxycholic Acid results in increased phosphorylation of MAPK3 protein] (PMID 19931294)
- the compound inhibits the reaction [Cocaine results in increased phosphorylation of and results in increased activity of MAPK3 protein] (PMID 16473939)
- the compound inhibits the reaction [Deoxycholic Acid results in increased phosphorylation of MAPK3 protein] (PMID 19931294)
- the compound inhibits the reaction [Dronabinol results in increased phosphorylation of and results in increased activity of MAPK3 protein] (PMID 12657697)
- the compound inhibits the reaction [Haloperidol results in increased phosphorylation of MAPK3 protein] (PMID 12871586)
- the compound inhibits the reaction [Pilocarpine results in increased phosphorylation of MAPK3 protein] (PMID 19402951)
- the compound inhibits the reaction [N-Methyl-3,4-methylenedioxyamphetamine results in increased expression of RND3 mRNA] (PMID 17196187)
- the compound inhibits the reaction [[benserazide, levodopa drug combination co-treated with Oxidopamine] results in increased phosphorylation of RPS6KA5 protein] (PMID 17596448)
- the compound inhibits the reaction [Cocaine results in increased phosphorylation of and results in increased activity of RPS6KA5 protein] (PMID 16339038)

Compound: SL 327 (MeSH C424127)
